# mitochondrial import receptor subunit TOM20
KEGG ortholog K17770
Symbol: TOM20

Pathways
- Mitophagy - animal (map04137)

Functional classification
- KEGG Orthology (KO) > Brite Hierarchies > Protein families: genetic information processing > Mitochondrial biogenesis
- KEGG Orthology (KO) > Brite Hierarchies > Protein families: signaling and cellular processes > Transporters
- Mitochondrial biogenesis > Mitochondrial protein import machinery > Outer membrane > Transporter outer membrane (TOM) complex
- Transporters > Other transporters > Primary active transporters

Genes in model organisms
- Homo sapiens (human): TOMM20L, TOMM20
- Mus musculus (house mouse): Tomm20, Tomm20l
- Drosophila melanogaster (fruit fly): Dmel_CG14690, Tom20
- Caenorhabditis elegans (nematode): tomm-20
- Saccharomyces cerevisiae (budding yeast): TOM20
- Rattus norvegicus (rat): Tomm20, Tomm20l
- Danio rerio (zebrafish): tomm20a, tomm20b
- Schizosaccharomyces pombe (fission yeast): tom20

Cross-references
- GO: 0015450 0030943
- TC: 3.A.8.1

References
- Mayer A et al. MOM22 is a receptor for mitochondrial targeting sequences and cooperates with MOM19. EMBO J 14:4204-11 (1995) PMID:7556061
- Fan AC et al. Interaction between the human mitochondrial import receptors Tom20 and Tom70 in vitro suggests a chaperone displacement mechanism. J Biol Chem 286:32208-19 (2011) doi:10.1074/jbc.M111.280446
